rRNA Modification (Bacteria) in Methanococcus maripaludis
Subsystem of Richards2016 - Genome-scale metabolic reconstruction of Methanococcus maripaludis (iMR539) (BioModels BIOMD0000001099), a genome-scale metabolic model of Methanococcus maripaludis. It holds 1 reaction and 1 gene.

reaction | equation | compartment | EC | gene rule | PMID
rxn00776[c0]: Uracil hydro-lyase (adding D-ribose 5-phosphate) | ribose-5-phosphate + Uracil → H2O + Pseudouridine 5'-phosphate | cytosol | 4.2.1.70 | MMP0268 | -